# Acetyl-coenzyme A synthetase (acs, PA0887); also called Acetate--CoA ligase, Acyl-activating enzyme

Organism: Pseudomonas aeruginosa PAO1
Location: Cytoplasm
General function: Involved in acetate-CoA ligase activity
Specific function: Enables the cell to use acetate during aerobic growth to generate energy via the TCA cycle, and biosynthetic compounds via the glyoxylate shunt. Acetylates CheY, the response regulator involved in flagellar movement and chemotaxis

## Metabolites
Acetic acid; Acetyl-CoA; Adenosine monophosphate; Adenosine tetraphosphate; Adenosine triphosphate; ADP; Coenzyme A; Phosphate; Propionic acid; Propionyl-CoA; Pyrophosphate

## Gene Ontology
Function: acetate-CoA ligase activity; adenyl nucleotide binding; adenyl ribonucleotide binding; AMP binding; binding; catalytic activity; CoA-ligase activity; ligase activity; ligase activity, forming carbon-sulfur bonds; nucleoside binding; purine nucleoside binding
Process: metabolic process